Claudin-3 (gene CLDN3, UniProt O15551, HMDBP07609, locus 7q11.23); also called CPE-R 2, CPE-receptor 2, Clostridium perfringens enterotoxin receptor 2, Rat ventral prostate.1 protein homolog, hRVP1

Organism: Homo sapiens
Location: Cell membrane; Multi-pass membrane protein; Cell junction; tight junction
General function: Involved in structural molecule activity
Specific function: Plays a major role in tight junction-specific obliteration of the intercellular space, through calcium- independent cell-adhesion activity
Domains: PMP22_Claudin (PF00822)

Associated metabolites:
Calcium

Gene Ontology:
Component: cell part; membrane; membrane part; plasma membrane part; cell junction; cell-cell junction; occluding junction; tight junction
Function: structural molecule activity

References:
PMID 15489334, PMID 18083107, PMID 9441748, PMID 9334247